Organism: Bifidobacterium animalis subsp. lactis (strain AD011)

Sub-pathway: pyruvate from D-glyceraldehyde 3-phosphate
Step 4 of 5: Enolase, gene eno (BLA_1030), UniProt B8DTI9, EC 4.2.1.11
  (2R)-2-phosphoglycerate = phosphoenolpyruvate + H2O [RHEA:10164]
  Cofactors: Mg(2+)
  Location: Cytoplasm. Secreted. Cell surface
  Evidence for the pathway: by sequence model

Pathway: glycolysis (carbohydrate degradation) in Bifidobacterium animalis subsp. lactis (strain AD011).
